TBX5
Type: protein
Organism: Homo sapiens
Identifier: Q99593
Protein name: T-box transcription factor TBX5

Targets:
- TBX5 increases the expression of CDKN2A by transcriptional regulation (indirect). PMID 20802524
- TBX5 increases the expression of FGF10 by transcriptional regulation (indirect). PMID 18451335
- TBX5 increases the expression of MTSS1 by transcriptional regulation (indirect). PMID 20802524
- TBX5 increases the expression of NPPA by transcriptional regulation (indirect). PMID 18451335
- TBX5 represses the expression of MTA2 by transcriptional regulation (indirect). PMID 20802524
- TBX5 represses the expression of SNCG by transcriptional regulation (indirect). PMID 20802524